A biochemical reaction

[Equation]
D-Ornithine <=> (2R,4S)-2,4-Diaminopentanoate

[Compounds]
- D-Ornithine (C00515, C5H12N2O2)
- (2R,4S)-2,4-Diaminopentanoate (C03943, C5H12N2O2)

[Substrate-product pairs]
- D-Ornithine / (2R,4S)-2,4-Diaminopentanoate (RC00719)

[Pathways]
- D-Amino acid metabolism (map00470)
- Metabolic pathways (map01100)

The reaction described above: D-ornithine 4,5-aminomutase
KEGG reaction R02461

[Enzymes]
- D-ornithine 4,5-aminomutase (EC 5.4.3.5)

[Orthologs]
- D-ornithine 4,5-aminomutase subunit beta (oraE, K17898)
- D-ornithine 4,5-aminomutase subunit alpha (oraS, K17899)

[Cross-references]
- RHEA: 14896
